Dextromethorphan
Mus musculus, Comparative Toxicogenomics Database, MeSH D003915

Dextromethorphan results in decreased activity of protein:
- Cyp1a1, Cyp1b1, Cyp2a4, Cyp2b10, CYP2C9, CYP2D6, Cyp2e1, CYP3A4 (PMID 18420780)

Dextromethorphan results in decreased expression of protein:
- Ccl2, Il10, Il6, Tnf (PMID 19189960)

Dextromethorphan results in increased phosphorylation of protein:
- Akt1, Mapk1, Mapk3 (PMID 34740715)

Dextromethorphan affects the expression of mRNA:
- Gclc, Gclm (PMID 34740715)

Dextromethorphan results in increased expression of protein:
- Grin2b (PMID 34740715)

Dextromethorphan affects the activity of protein:
- Rela (PMID 34740715)

Interactions in context:
- rostafuroxin inhibits the reaction [Dextromethorphan results in increased phosphorylation of AKT1 protein] (PMID 34740715)
- CYP2D10 protein results in increased metabolism of Dextromethorphan (PMID 30503582)
- [CYP2D10 protein results in increased metabolism of Dextromethorphan] which results in increased chemical synthesis of Dextrorphan (PMID 30503582)
- CYP2D11 protein results in increased metabolism of Dextromethorphan (PMID 30503582)
- [CYP2D11 protein results in increased metabolism of Dextromethorphan] which results in increased chemical synthesis of Dextrorphan (PMID 30503582)
- CYP2D12 protein results in increased metabolism of Dextromethorphan (PMID 30503582)
- [CYP2D12 protein results in increased metabolism of Dextromethorphan] which results in increased chemical synthesis of Dextrorphan (PMID 30503582)
- CYP2D13 protein results in increased metabolism of Dextromethorphan (PMID 30503582)
- [CYP2D13 protein results in increased metabolism of Dextromethorphan] which results in increased chemical synthesis of Dextrorphan (PMID 30503582)
- CYP2D22 protein results in increased metabolism of Dextromethorphan (PMID 16595712, 30503582)
- [CYP2D22 protein results in increased metabolism of Dextromethorphan] which results in increased chemical synthesis of Dextrorphan (PMID 30503582)
- Ketoconazole inhibits the reaction [CYP2D22 protein results in increased metabolism of Dextromethorphan] (PMID 16595712)
- CYP2D26 protein results in increased metabolism of Dextromethorphan (PMID 30503582)
- [CYP2D26 protein results in increased metabolism of Dextromethorphan] which results in increased chemical synthesis of Dextrorphan (PMID 30503582)
- CYP2D34 protein results in increased metabolism of Dextromethorphan (PMID 30503582)
- [CYP2D34 protein results in increased metabolism of Dextromethorphan] which results in increased chemical synthesis of Dextrorphan (PMID 30503582)
- CYP2D40 protein results in increased metabolism of Dextromethorphan (PMID 30503582)
- [CYP2D40 protein results in increased metabolism of Dextromethorphan] which results in increased chemical synthesis of Dextrorphan (PMID 30503582)
- CYP2D9 protein results in increased metabolism of Dextromethorphan (PMID 30503582)
- [CYP2D9 protein results in increased metabolism of Dextromethorphan] which results in increased chemical synthesis of Dextrorphan (PMID 30503582)
- Dextromethorphan inhibits the reaction [3-Pyridinecarboxylic acid, 1,4-dihydro-2,6-dimethyl-5-nitro-4-(2-(trifluoromethyl)phenyl)-, Methyl ester results in increased expression of FOS] (PMID 15084442)
- PRKCD protein affects the reaction [Dextromethorphan affects the expression of GCLC mRNA] (PMID 34740715)
- rostafuroxin affects the reaction [Dextromethorphan affects the expression of GCLC mRNA] (PMID 34740715)
- rottlerin affects the reaction [Dextromethorphan affects the expression of GCLC mRNA] (PMID 34740715)
- traxoprodil mesylate affects the reaction [Dextromethorphan affects the expression of GCLC mRNA] (PMID 34740715)
- PRKCD protein affects the reaction [Dextromethorphan affects the expression of GCLM mRNA] (PMID 34740715)
- rostafuroxin affects the reaction [Dextromethorphan affects the expression of GCLM mRNA] (PMID 34740715)
- rottlerin affects the reaction [Dextromethorphan affects the expression of GCLM mRNA] (PMID 34740715)
- traxoprodil mesylate affects the reaction [Dextromethorphan affects the expression of GCLM mRNA] (PMID 34740715)
- Dextromethorphan inhibits the reaction [[lipopolysaccharide, Escherichia coli O111 B4 co-treated with Galactosamine] results in increased activity of GPT protein] (PMID 30822415)
- Dextromethorphan promotes the reaction [PRKCD protein modified form binds to GRIN2B protein] (PMID 34740715)
- rostafuroxin inhibits the reaction [Dextromethorphan promotes the reaction [PRKCD protein modified form binds to GRIN2B protein]] (PMID 34740715)
- rostafuroxin inhibits the reaction [Dextromethorphan results in increased expression of GRIN2B protein] (PMID 34740715)
- rottlerin inhibits the reaction [Dextromethorphan promotes the reaction [PRKCD protein modified form binds to GRIN2B protein]] (PMID 34740715)
- traxoprodil mesylate inhibits the reaction [Dextromethorphan promotes the reaction [PRKCD protein modified form binds to GRIN2B protein]] (PMID 34740715)
- traxoprodil mesylate inhibits the reaction [Dextromethorphan results in increased expression of GRIN2B protein] (PMID 34740715)
- Dextromethorphan inhibits the reaction [3-Pyridinecarboxylic acid, 1,4-dihydro-2,6-dimethyl-5-nitro-4-(2-(trifluoromethyl)phenyl)-, Methyl ester results in increased expression of JUN] (PMID 15084442)
- KIT protein affects the susceptibility to Dextromethorphan (PMID 32871113)
- rostafuroxin inhibits the reaction [Dextromethorphan results in increased phosphorylation of MAPK1 protein] (PMID 34740715)
- rostafuroxin inhibits the reaction [Dextromethorphan results in increased phosphorylation of MAPK3 protein] (PMID 34740715)
- Buthionine Sulfoximine inhibits the reaction [Dextromethorphan results in increased activity of NFE2L2 protein] (PMID 34740715)
- Dextromethorphan results in increased activity of and affects the localization of NFE2L2 protein (PMID 34740715)
- [PRKCD protein affects the susceptibility to Dextromethorphan] which affects the activity of and affects the localization of NFE2L2 protein (PMID 34740715)
- [rostafuroxin co-treated with Dextromethorphan] results in increased activity of and affects the localization of NFE2L2 protein (PMID 34740715)
- [rottlerin co-treated with Dextromethorphan] results in increased activity of and affects the localization of NFE2L2 protein (PMID 34740715)
- [traxoprodil mesylate co-treated with Dextromethorphan] results in increased activity of and affects the localization of NFE2L2 protein (PMID 34740715)
- Dextromethorphan results in increased expression of and results in increased phosphorylation of PRKCD protein (PMID 34740715)
- PRKCD protein affects the susceptibility to Dextromethorphan (PMID 34740715)
- rostafuroxin inhibits the reaction [Dextromethorphan results in increased phosphorylation of PRKCD protein] (PMID 34740715)
- rottlerin inhibits the reaction [Dextromethorphan results in increased phosphorylation of PRKCD protein] (PMID 34740715)
- traxoprodil mesylate inhibits the reaction [Dextromethorphan results in increased phosphorylation of PRKCD protein] (PMID 34740715)
- Dextromethorphan inhibits the reaction [Lipopolysaccharides results in increased expression of PTGS2 protein] (PMID 15987631)
- Buthionine Sulfoximine affects the reaction [Dextromethorphan affects the activity of RELA protein] (PMID 34740715)
- Dextromethorphan inhibits the reaction [[lipopolysaccharide, Escherichia coli O111 B4 co-treated with Galactosamine] results in increased activity of SORD protein] (PMID 30822415)
- Dextromethorphan inhibits the reaction [Lipopolysaccharides results in increased secretion of TGFA] (PMID 15987631)
- Dextromethorphan inhibits the reaction [[lipopolysaccharide, Escherichia coli O111 B4 co-treated with Galactosamine] results in increased expression of TNF protein] (PMID 30822415)
- Dextromethorphan inhibits the reaction [lipopolysaccharide, Escherichia coli O111 B4 results in increased secretion of TNF protein] (PMID 30822415)

Effects on cell and tissue processes:
- Dextromethorphan affects adult locomotory behavior (PMID 15723099)
- Dextromethorphan results in increased adult locomotory behavior (PMID 10064839)
- Dextromethorphan affects glutathione metabolic process, in Prefrontal Cortex (PMID 34740715)
- [Dextromethorphan affects glutathione metabolic process] which affects the abundance of Glutathione, in Prefrontal Cortex (PMID 34740715)
- [Dextromethorphan affects glutathione metabolic process] which results in increased abundance of Glutathione Disulfide, in Prefrontal Cortex (PMID 34740715)
- PRKCD protein affects the reaction [[Dextromethorphan affects glutathione metabolic process] which affects the abundance of Glutathione], in Prefrontal Cortex (PMID 34740715)
- PRKCD protein affects the reaction [[Dextromethorphan affects glutathione metabolic process] which results in increased abundance of Glutathione Disulfide], in Prefrontal Cortex (PMID 34740715)
- rostafuroxin affects the reaction [[Dextromethorphan affects glutathione metabolic process] which affects the abundance of Glutathione], in Prefrontal Cortex (PMID 34740715)
- rostafuroxin inhibits the reaction [[Dextromethorphan affects glutathione metabolic process] which results in increased abundance of Glutathione Disulfide], in Prefrontal Cortex (PMID 34740715)
- rottlerin affects the reaction [[Dextromethorphan affects glutathione metabolic process] which affects the abundance of Glutathione], in Prefrontal Cortex (PMID 34740715)
- rottlerin inhibits the reaction [[Dextromethorphan affects glutathione metabolic process] which results in increased abundance of Glutathione Disulfide], in Prefrontal Cortex (PMID 34740715)
- traxoprodil mesylate affects the reaction [[Dextromethorphan affects glutathione metabolic process] which affects the abundance of Glutathione], in Prefrontal Cortex (PMID 34740715)
- traxoprodil mesylate inhibits the reaction [[Dextromethorphan affects glutathione metabolic process] which results in increased abundance of Glutathione Disulfide], in Prefrontal Cortex (PMID 34740715)
- Dextromethorphan inhibits the reaction [[lipopolysaccharide, Escherichia coli O111 B4 co-treated with Galactosamine] results in increased L-aspartate:2-oxoglutarate aminotransferase activity], in Serum (PMID 30822415)
- Dextromethorphan affects lipid catabolic process, in Prefrontal Cortex (PMID 34740715)
- [Dextromethorphan affects lipid catabolic process] which results in increased abundance of 4-hydroxy-2-nonenal, in Prefrontal Cortex (PMID 34740715)
- PRKCD protein affects the reaction [[Dextromethorphan affects lipid catabolic process] which results in increased abundance of 4-hydroxy-2-nonenal], in Prefrontal Cortex (PMID 34740715)
- rostafuroxin inhibits the reaction [[Dextromethorphan affects lipid catabolic process] which results in increased abundance of 4-hydroxy-2-nonenal], in Prefrontal Cortex (PMID 34740715)
- rottlerin inhibits the reaction [[Dextromethorphan affects lipid catabolic process] which results in increased abundance of 4-hydroxy-2-nonenal], in Prefrontal Cortex (PMID 34740715)
- traxoprodil mesylate inhibits the reaction [[Dextromethorphan affects lipid catabolic process] which results in increased abundance of 4-hydroxy-2-nonenal], in Prefrontal Cortex (PMID 34740715)
- 2-(4-morpholinyl)-8-phenyl-4H-1-benzopyran-4-one inhibits the reaction [Dextromethorphan results in increased locomotion involved in locomotory behavior] (PMID 34740715)
- Acetylcysteine inhibits the reaction [Dextromethorphan results in increased locomotion involved in locomotory behavior] (PMID 34740715)
- Dextromethorphan results in increased locomotion involved in locomotory behavior (PMID 34740715)
- PRKCD protein affects the reaction [Dextromethorphan results in increased locomotion involved in locomotory behavior] (PMID 34740715)
- rostafuroxin inhibits the reaction [Dextromethorphan results in increased locomotion involved in locomotory behavior] (PMID 34740715)
- rottlerin inhibits the reaction [Dextromethorphan results in increased locomotion involved in locomotory behavior] (PMID 34740715)
- sulforaphane inhibits the reaction [Dextromethorphan results in increased locomotion involved in locomotory behavior] (PMID 34740715)
- traxoprodil mesylate inhibits the reaction [Dextromethorphan results in increased locomotion involved in locomotory behavior] (PMID 34740715)
- U 0126 inhibits the reaction [Dextromethorphan results in increased locomotion involved in locomotory behavior] (PMID 34740715)
- Dextromethorphan results in increased NAD(P)H oxidase H2O2-forming activity, in Prefrontal Cortex (PMID 34740715)
- [CYP2D22 protein results in increased oxidative demethylation] which results in decreased methylation of Dextromethorphan (PMID 16595712)
- Ketoconazole inhibits the reaction [[CYP2D22 protein results in increased oxidative demethylation] which results in decreased methylation of Dextromethorphan] (PMID 16595712)
- Dextromethorphan results in increased protein oxidation, in Prefrontal Cortex (PMID 34740715)
- PRKCD protein affects the reaction [Dextromethorphan results in increased protein oxidation], in Prefrontal Cortex (PMID 34740715)
- rostafuroxin inhibits the reaction [Dextromethorphan results in increased protein oxidation], in Prefrontal Cortex (PMID 34740715)
- rottlerin inhibits the reaction [Dextromethorphan results in increased protein oxidation], in Prefrontal Cortex (PMID 34740715)
- traxoprodil mesylate inhibits the reaction [Dextromethorphan results in increased protein oxidation], in Prefrontal Cortex (PMID 34740715)
- Dextromethorphan inhibits the reaction [lipopolysaccharide, Escherichia coli O111 B4 results in increased reactive oxygen species biosynthetic process], in Kupffer Cells, Cells, Cultured (PMID 30822415)
- Dextromethorphan affects reactive oxygen species metabolic process, in Prefrontal Cortex (PMID 34740715)
- [Dextromethorphan affects reactive oxygen species metabolic process] which results in increased abundance of Reactive Oxygen Species, in Prefrontal Cortex (PMID 34740715)
- PRKCD protein affects the reaction [[Dextromethorphan affects reactive oxygen species metabolic process] which results in increased abundance of Reactive Oxygen Species], in Prefrontal Cortex (PMID 34740715)
- rostafuroxin inhibits the reaction [[Dextromethorphan affects reactive oxygen species metabolic process] which results in increased abundance of Reactive Oxygen Species], in Prefrontal Cortex (PMID 34740715)
- rottlerin inhibits the reaction [[Dextromethorphan affects reactive oxygen species metabolic process] which results in increased abundance of Reactive Oxygen Species], in Prefrontal Cortex (PMID 34740715)
- traxoprodil mesylate inhibits the reaction [[Dextromethorphan affects reactive oxygen species metabolic process] which results in increased abundance of Reactive Oxygen Species], in Prefrontal Cortex (PMID 34740715)
- Dextromethorphan results in decreased response to oxidative stress (PMID 19189960)
- Dextromethorphan inhibits the reaction [lipopolysaccharide, Escherichia coli O111 B4 results in increased superoxide anion generation], in Kupffer Cells, Cells, Cultured (PMID 30822415)
